Curated lipid reactions of one Homo sapiens enzyme (SwissLipids):

- malonyl-CoA + (5Z,8Z,11Z,14Z)-eicosatetraenoyl-CoA + H+ => 3-oxo-(7Z,10Z,13Z,16Z)-docosatetraenoyl-CoA + CO2 + CoA [RHEA:36476]
- malonyl-CoA + H+ + (7Z,10Z,13Z,16Z)-docosatetraenoyl-CoA => CoA + CO2 + 3-oxo-(9Z,12Z,15Z,18Z)-tetracosatetraenoyl-CoA [RHEA:36480]
- (5Z,8Z,11Z,14Z,17Z)-eicosapentaenoyl-CoA + malonyl-CoA + H+ => CO2 + CoA + 3-oxo-(7Z,10Z,13Z,16Z,19Z)-docosapentaenoyl-CoA [RHEA:36484]
- (7Z,10Z,13Z,16Z,19Z)-docosapentaenoyl-CoA + malonyl-CoA + H+ => CoA + CO2 + 3-oxo-(9Z,12Z,15Z,18Z,21Z)-tetracosapentaenoyl-CoA [RHEA:36492]

The entry described above is ELOVL2 (Very long chain fatty acid elongase 2, Q9NXB9), Homo sapiens.